Possible Homo sapiens genes, matched automatically to the figure's text: ELK1, PAX6, H2AX, ATM, CHEK2, TAM

Caption: The schematic diagram of mechanisms in our study.
Paper: ITGB5 promotes innate radiation resistance in pancreatic adenocarcinoma by promoting DNA damage repair and the MEK/ERK signaling pathway. Xin Wen, et al. Front Oncol. 2022;12:887068. PMC9563233, F1
Pathway figure: ITGB5 promotes innate radiation resistance in pancreatic adenocarcinoma by promoting DNA damage repair and the MEK/ERK signaling pathway
